Published model iJS747: Methionine and cysteine metabolism
Organism: Geobacter sulfurreducens PCA
1 reaction and 1 gene.
The model file names no subsystems; reactions are grouped by the subsystem or pathway that their identifiers have in BiGG, VMH, KEGG or MetaCyc, so a group may be only a fragment of its pathway.

reaction | equation | compartment | EC | gene rule | PMID
adenosylhomocysteinase | ahcys + h2o <=> adn + hcys-L | cytoplasm | - | GSU1875 | -